Regulon: Csac_2166 regulon
Organism: Thermoanaerobacter ethanolicus X514
Source: RegPrecise 3
Regulator type: Transcription factor
Size: 4 genes in 1 operons
Method: comparative genomics reconstruction; positions are relative to the first gene's start codon
Biological process: Multidrug resistance; Multidrug efflux
Regulator family: GntR/Others
Regulator locus tag: Teth514_0374
Regulog: Csac_2166 - Thermoanaerobacterales

Regulated operons:
Operon THA_1504-Csac_2166-THA_1502-THA_1501
  Site: AGTGTTATATAATTATATAACAGT at -47 (score 7.4)
  THA_1504 (Teth514_0375): hypothetical protein
  Csac_2166 (Teth514_0374): Transcriptional regulator, GntR family
  THA_1502 (Teth514_0373): ABC transporter, permease protein
  THA_1501 (Teth514_0372): ABC transporter, ATP-binding protein
